PEPD (Homo sapiens): relations recorded in Recon X
These relations were computed from reaction records, so a cited paper may support only one of the underlying steps.

PEPD catalyses a step that follows the step catalysed by ABCA1 [PMID 2317925, 14580160, 14770309, 14770310, 15552267, 18340504]; ALDH1A3 [PMID 2317925, 6884990, 12810727, 14580160, 15552267, 18340504]; ALDH3A1 [PMID 2317925, 6884990, 12810727, 14580160, 15552267, 18340504]; ALDH3B1 [PMID 2317925, 6884990, 12810727, 14580160, 15552267, 18340504]; ALDH3B2 [PMID 2317925, 6884990, 12810727, 14580160, 15552267, 18340504]; ANPEP [PMID 2317925, 12675513, 14580160, 15552267, 18340504]; BAAT [PMID 2317925, 11980911, 14580160, 15552267, 18340504]; CLTRN [PMID 2317925, 14580160, 15552267, 15632147, 18195088, 18340504 and 2 more]; CNDP1 [PMID 2317925, 4919261, 6993048, 12473676, 14580160, 15552267 and 2 more]; CNDP2 [PMID 964683, 2317925, 4074331, 4919261, 6993048, 12473676 and 4 more]; DPEP1 [PMID 964683, 2317925, 4074331, 14580160, 15552267, 18340504]; ENPP1 [PMID 2317925, 3741411, 6884990, 10884298, 12239217, 12543708 and 4 more]; GATM [PMID 2317925, 8547310, 14580160, 15552267, 18340504]; HACD1 [PMID 2317925, 8602861, 8661012, 10395894, 10721716, 14580160 and 3 more]; HACD2 [PMID 2317925, 8602861, 8661012, 10395894, 10721716, 14580160 and 3 more]; LAP3 [PMID 2317925, 12675513, 14580160, 15552267, 18340504]; NUDT12 [PMID 2317925, 3741411, 6884990, 10884298, 12239217, 12543708 and 4 more]; SHMT1 [PMID 627563, 2317925, 8505317, 8611185, 9038835, 14580160 and 2 more]; SLC36A1 [PMID 2317925, 11390972, 11959859, 14580160, 15552267, 18340504]; SLC38A1 [PMID 2317925, 10747860, 10891391, 10930503, 11325958, 11342143 and 4 more]; SLC38A2 [PMID 2317925, 10747860, 10891391, 10930503, 11325958, 11342143 and 4 more]; SLC38A4 [PMID 2317925, 10747860, 10891391, 10930503, 11325958, 11342143 and 4 more]; SLC38A5 [PMID 2317925, 12845534, 14580160, 15552267, 18195088, 18340504]; SLC3A2 [PMID 2317925, 10734121, 10863037, 14580160, 14770310, 15552267 and 1 more]; SLC6A14 [PMID 2317925, 10747860, 10891391, 10930503, 11325958, 11342143 and 4 more].
PEPD catalyses a step that follows the step catalysed by SLC6A20 [PMID 2317925, 14580160, 15552267, 15632147, 18195088, 18340504 and 2 more]; SLC6A5 [PMID 2317925, 12719981, 14580160, 15552267, 18340504]; SLC6A7 [PMID 2317925, 12719981, 14580160, 15552267, 18340504]; SLC7A10 [PMID 2317925, 10734121, 10863037, 14580160, 14770310, 15552267 and 1 more]; SLC7A5 [PMID 2317925, 14580160, 14770309, 14770310, 15552267, 18340504]; SLC7A6 [PMID 2317925, 14580160, 14770309, 14770310, 15552267, 18340504]; SLC7A8 [PMID 2317925, 10734121, 10863037, 14580160, 14770310, 15552267 and 1 more]; TPP1 [PMID 2317925, 3293467, 4778946, 6746633, 7171621, 14580160 and 2 more].
PEPD catalyses a step that precedes the step catalysed by ABCA1 [PMID 2317925, 14580160, 14770309, 14770310, 15552267, 18340504]; ALDH1A3 [PMID 2317925, 6884990, 12810727, 14580160, 15552267, 18340504]; ALDH3A1 [PMID 2317925, 6884990, 12810727, 14580160, 15552267, 18340504]; ALDH3B1 [PMID 2317925, 6884990, 12810727, 14580160, 15552267, 18340504]; ALDH3B2 [PMID 2317925, 6884990, 12810727, 14580160, 15552267, 18340504]; BAAT [PMID 2317925, 11980911, 14580160, 15552267, 18340504]; CNDP1 [PMID 2317925, 4919261, 6993048, 12473676, 14580160, 15552267 and 2 more]; CNDP2 [PMID 964683, 2317925, 4074331, 4919261, 6993048, 12473676 and 4 more]; DPEP1 [PMID 964683, 2317925, 4074331, 14580160, 15552267, 18340504]; ENPP1 [PMID 2317925, 3741411, 6884990, 10884298, 12239217, 12543708 and 4 more]; GATM [PMID 2317925, 8547310, 14580160, 15552267, 18340504]; GNMT [PMID 2317925, 10843803, 11810299, 14580160, 15552267, 18340504]; GSS [PMID 2317925, 14580160, 15552267, 18340504]; NUDT12 [PMID 2317925, 3741411, 6884990, 10884298, 12239217, 12543708 and 4 more]; PRODH2 [PMID 2317925, 10192398, 11458019, 14580160, 15552267, 18340504]; SHMT1 [PMID 2317925, 8505317, 8611185, 9038835, 14580160, 15552267 and 1 more]; SLC1A4 [PMID 2317925, 11824937, 14502423, 14580160, 15552267, 18340504]; SLC32A1 [PMID 2317925, 12750892, 14580160, 15383652, 15552267, 18340504]; SLC36A1 [PMID 2317925, 11390972, 11959859, 14580160, 15552267, 18340504]; SLC38A5 [PMID 2317925, 12845534, 14580160, 15552267, 18195088, 18340504]; SLC3A2 [PMID 2317925, 10734121, 10863037, 14580160, 14770310, 15552267 and 1 more]; SLC6A5 [PMID 2317925, 12719981, 14580160, 15552267, 18340504]; SLC6A7 [PMID 2317925, 12719981, 14580160, 15552267, 18340504]; SLC7A10 [PMID 2317925, 10734121, 10863037, 14580160, 14770310, 15552267 and 1 more]; SLC7A5 [PMID 2317925, 14580160, 14770309, 14770310, 15552267, 18340504].
PEPD catalyses a step that precedes the step catalysed by SLC7A6 [PMID 2317925, 14580160, 14770309, 14770310, 15552267, 18340504]; SLC7A8 [PMID 2317925, 10734121, 10863037, 14580160, 14770310, 15552267 and 1 more]; TPP1 [PMID 2317925, 3293467, 4778946, 6746633, 7171621, 14580160 and 2 more].
PEPD controls consumption of Gly-Pro [PMID 2317925, 14580160, 18340504]; L-Prolinylglycine [PMID 15552267]; L-proline [PMID 2317925, 14580160, 15552267, 18340504]; glycine [PMID 2317925, 14580160, 15552267, 18340504].
PEPD controls production of Gly-Pro [PMID 2317925, 14580160, 18340504]; L-Prolinylglycine [PMID 15552267]; L-proline [PMID 2317925, 14580160, 15552267, 18340504]; glycine [PMID 2317925, 14580160, 15552267, 18340504].